NUDT3 (nudix (nucleoside diphosphate linked moiety X)-type motif 3)
Signalling relations curated in SPIKE. Organism: Homo sapiens.

- Interacts with: ASB13 (IP) [PMID 16169070]; RRP1 (Y2H) [PMID 16169070]; SOX30 (IP) [PMID 16189514]; RPLP1 (IP) [PMID 16169070]; RPL8 (IP) [PMID 16169070]; RAB17 (IP) [PMID 16169070]